Text mining of the figure suggests these Homo sapiens genes: TGFBR1, TGFBR3, SMAD2, SMAD3, STAT3, FOXO3, SOCS3

Caption: (A) Interleukin (IL)-6/Grp130-JAK-STAT signaling pathway. Schematic view of the components of the signaling pathway. View text for details. Components of the pathway that are increased in epilepsy are in blue. Therapeutic strategies to prevent the pathway are in red. (B) Albumin-TGFβ/TGFβ-RI/II signaling pathway. Schematic view of the components of the pathway. See text for details. Components of the pathway that are increased in epilepsy are in blue. Therapeutic strategies to prevent the pathway are in red. Pointed arrows indicate direction of the signaling pathway. Blunt arrows indicate inhibition.
Paper: Reactive Glia Inflammatory Signaling Pathways and Epilepsy. Pascual Sanz, et al. Int J Mol Sci. 2020 Jun;21(11):4096. PMC7312833, F4
Pathway figure: Interleukin (IL)-6/Grp130-JAK-STAT signaling pathway
